lpxA, UDP-N-acetylglucosamine acetyltransferase (Escherichia coli K-12)
============================================================

Lipid-related gene in the LIPID MAPS Proteome Database (LMP007571). Gene ID 944849. UniProt P0A722.

Synonyms: ECK0180; JW0176
Summary: LpxA contains 24 hexapeptide repeats. [More information is available at EcoGene: EG10545]. UDP-N-acetylglucosamine acyltransferase (LpxA) catalyzes the first reaction of lipid A biosynthesis. [More information is available at EcoCyc: EG10545].
Catalytic Activity: (R)-3-hydroxytetradecanoyl-[acyl-carrier- protein] + UDP-N-acetyl-alpha-D-glucosamine = [acyl-carrier- protein] + UDP-3-O-(3-hydroxytetradecanoyl)-N-acetyl-alpha-D- glucosamine. {ECO:0000255 HAMAP-Rule:MF_00387}.
Function: Involved in the biosynthesis of lipid A, a phosphorylated glycolipid that anchors the lipopolysaccharide to the outer membrane of the cell.
Pathway: Glycolipid biosynthesis; lipid IV(A) biosynthesis; lipid IV(A) from (3R)-3-hydroxytetradecanoyl-[acyl-carrier-protein] and UDP-N-acetyl-alpha-D-glucosamine: step 1/6. {ECO:0000255 HAMAP- Rule:MF_00387}.
Similarity: Belongs to the transferase hexapeptide repeat family. LpxA subfamily. {ECO:0000255 HAMAP-Rule:MF_00387}.
Subcellular Location: Cytoplasm.
Subunit: Homotrimer. {ECO:0000255 HAMAP-Rule:MF_00387, ECO:0000269 PubMed:16835299, ECO:0000269 PubMed:17434525, ECO:0000269 PubMed:17698807}.
KEGG pathways: Lipopolysaccharide biosynthesis; Lipopolysaccharide biosynthesis, KDO2-lipid A; Metabolic pathways
BioCyc pathways: lipid IVA biosynthesis; superpathway of (KDO)2-lipid A biosynthesis; superpathway of lipopolysaccharide biosynthesis
GO function: acyl-[acyl-carrier-protein]-UDP-N-acetylglucosamine O-acyltransferase activity (IDA); identical protein binding (IDA)
GO process: lipid A biosynthetic process (IEA)
GO component: cytoplasm (IDA)
Domains: Bacterial transferase hexapeptide repeat; Hexapeptide transferase, conserved site; Lipid_A_LpxA; Trimeric LpxA-like; Udp N-acetylglucosamine O-acyltransferase, C-terminal